EC 2.7.4.21: inositol-hexakisphosphate 5-kinase

Reaction catalysed:
- 1D-myo-inositol hexakisphosphate + ATP = 5-diphospho-1D-myo-inositol 1,2,3,4,6-pentakisphosphate + ADP
- 1-diphospho-1D-myo-inositol 2,3,4,5,6-pentakisphosphate + ATP + H(+) = 1,5-bis(diphospho)-1D-myo-inositol 2,3,4,6-tetrakisphosphate + ADP
Other names: inositol-hexakisphosphate kinase; IP6K
Comments:
- Three mammalian isoforms are known to exist.
- Formerly EC 2.7.1.152.
Class: Transferases (EC 2.-.-.-) > Transferring phosphorus-containing groups (EC 2.7.-.-) > Phosphotransferases with a phosphate group as acceptor (EC 2.7.4.-)
Rhea reactions: 1D-myo-inositol hexakisphosphate + ATP = 5-diphospho-1D-myo-inositol 1,2,3,4,6-pentakisphosphate + ADP (RHEA:12793); 1-diphospho-1D-myo-inositol 2,3,4,5,6-pentakisphosphate + ATP + H(+) = 1,5-bis(diphospho)-1D-myo-inositol 2,3,4,6-tetrakisphosphate + ADP (RHEA:37467)
Cofactors recorded on its proteins: Mg(2+) (3)

Swiss-Prot proteins (9 in 6 organisms):
- Glycine max (Soybean) (Glycine hispida): ITPK1 (A7X657), ITPK2 (A7X665)
- Homo sapiens (Human): IP6K1 (Q92551), IP6K3 (Q96PC2)
- Mus musculus (Mouse): Ip6k1 (Q6PD10), Ip6k3 (Q8BWD2)
- Rattus norvegicus (Rat): Ip6k1 (Q9ESM0)
- Saccharomyces cerevisiae (strain ATCC 204508 / S288c) (Baker's yeast): KCS1 (Q12494)
- Zea mays (Maize): ITPK1 (Q84Y01)
